Echdc2, enoyl CoA hydratase domain containing 2 (Macaca mulatta)
============================================================

Lipid-related gene in the LIPID MAPS Proteome Database (LMP013157). Gene ID 298381. UniProt D3ZIL6.

Synonyms: RGD1308525;
Alternate names: enoyl-CoA hydratase domain-containing protein 2, mitochondrial; enoyl Coenzyme A hydratase domain containing 2;
Map Location: 5q35